Automatic matches of the figure's words to Homo sapiens gene names (unchecked): PML, SP100, DAXX

Caption: IAV infection/NS1 transfection alters the interferon pathway and IKKε phosphorylation which inhibits PML-NB formation. NS1 also changes the SUMOylation pattern of PML-NB which leads to its degradation. PML-NB degradation increases the oxidative stress through elevated level of ROS at the late phase of infection. On the top of that IAV infection and NS1 transfection both generate cellular stress at late time points and induce oxidative stress. ROS alters the mitochondrial function and activates several stress signalling pathways which at the end activate p53 and caspase 3 to induce apoptosis.
Paper: Role of Influenza A virus protein NS1 in regulating host nuclear body ND10 complex formation and its involvement in establishment of viral pathogenesis. Ujjal Das, et al. PLoS One. 2024;19(1):e0295522. PMC10760828, F9
Pathway figure: Schematic representation of overall outcome of the study
